Glycolysis / Gluconeogenesis (pathway)

ModelSEED model template for microbial. Each reaction is followed by the functional roles that bring it into a model.

NADP + Ethanol <=> NADPH + H+ + Acetaldehyde (rxn00536; conditional)
  requires: alcohol dehydrogenase (NADP+) (EC 1.1.1.2) OR alcohol dehydrogenase [NAD(P)+] (EC 1.1.1.71)
TPP + Acetaldehyde <=> 2-Hydroxyethyl-ThPP (rxn00544; conditional)
  requires: Pyruvate decarboxylase (EC 4.1.1.1) OR pyruvate decarboxylase (EC 4.1.1.1)
NAD + Ethanol <=> NADH + H+ + Acetaldehyde (rxn00543; conditional)
  requires: Alcohol dehydrogenase (EC 1.1.1.1) OR alcohol dehydrogenase (EC 1.1.1.1) OR alcohol dehydrogenase [NAD(P)+] (EC 1.1.1.71)
Pyrroloquinoline-quinone + Ethanol <=> Acetaldehyde + PQQH2 (rxn03517; conditional)
  requires: alcohol dehydrogenase (cytochrome c) (EC 1.1.2.8)
D-Glucose <=> beta-D-Glucose (rxn01171; conditional)
  requires: Aldose 1-epimerase (EC 5.1.3.3)
ATP + beta-D-Glucose <=> ADP + H+ + beta-D-Glucose 6-phosphate (rxn01169; conditional)
  requires: Glucokinase (EC 2.7.1.2) OR Hexokinase (EC 2.7.1.1)
beta-D-Glucose 6-phosphate <=> D-fructose-6-phosphate (rxn02380; conditional)
  requires: Glucose-6-phosphate isomerase, archaeal II (EC 5.3.1.9) OR Glucose-6-phosphate isomerase (EC 5.3.1.9)
D-glucose-6-phosphate <=> beta-D-Glucose 6-phosphate (rxn01977; conditional)
  requires: Glucose-6-phosphate isomerase (EC 5.3.1.9)
H2O + Arbutin-6P => Quinol + beta-D-Glucose 6-phosphate (rxn03481; conditional)
  requires: 6-phospho-beta-glucosidase ascB (EC 3.2.1.86) OR 6-phospho-beta-glucosidase (EC 3.2.1.86)
Salicin + Protein N-pros-phosphohistidine <=> Salicin-6P + Protein histidine (rxn06678; conditional)
Ursin + Protein N-pros-phosphohistidine <=> Arbutin-6P + Protein histidine (rxn06860; conditional)
H2O + Glucose-1-phosphate <=> Phosphate + alpha-D-Glucose (rxn15095; conditional)
ADP + alpha-D-Glucose => AMP + H+ + alpha-D-Glucose 6-phosphate (rxn15953; conditional)
alpha-D-Glucose 6-phosphate <=> beta-D-Glucose 6-phosphate (rxn31240; gapfilling)
H2O + Salicin-6P => beta-D-Glucose 6-phosphate + Saligenin (rxn03482; conditional)
  requires: 6-phospho-beta-glucosidase ascB (EC 3.2.1.86) OR 6-phospho-beta-glucosidase (EC 3.2.1.86)
Ethanol + 2 Cytochrome cL <=> Acetaldehyde + 2 Reduced cytochrome cL (rxn15989; conditional)
  requires: methanol dehydrogenase (cytochrome c) (EC 1.1.2.7)
Glyceraldehyde3-phosphate <=> Glycerone-phosphate (rxn00747; conditional)
  requires: Glyceraldehyde-3-phosphate ketol-isomerase (EC 5.3.1.1) OR Triosephosphate isomerase (EC 5.3.1.1)
beta-D-Fructose 1,6-bisphosphate <=> Glycerone-phosphate + Glyceraldehyde3-phosphate (rxn15116; conditional)
H2O + NADP + Glyceraldehyde3-phosphate => NADPH + 2 H+ + 3-Phosphoglycerate (rxn00779; conditional)
  requires: Non-phosphorylating glyceraldehyde-3-phosphate dehydrogenase (NADP) (EC 1.2.1.9) OR glyceraldehyde-3-phosphate dehydrogenase (NADP+) (EC 1.2.1.9)
ATP + 3-Phosphoglycerate <=> ADP + 1,3-Bisphospho-D-glycerate (rxn01100; conditional)
  requires: Phosphoglycerate kinase (EC 2.7.2.3)
1,3-Bisphospho-D-glycerate <=> H+ + DPG (rxn01216; conditional)
  requires: bisphosphoglycerate mutase (EC 5.4.2.4)
H2O + DPG <=> Phosphate + 3-Phosphoglycerate (rxn01104; conditional)
NAD + Phosphate + Glyceraldehyde3-phosphate <=> NADH + H+ + 1,3-Bisphospho-D-glycerate (rxn00781; conditional)
  requires: NAD(P)-dependent glyceraldehyde 3-phosphate dehydrogenase archaeal (EC 1.2.1.59) OR NAD-dependent glyceraldehyde-3-phosphate dehydrogenase (EC 1.2.1.12)
NADPH + H+ + 1,3-Bisphospho-D-glycerate => NADP + Phosphate + Glyceraldehyde3-phosphate (rxn00782; conditional)
  requires: NAD(P)-dependent glyceraldehyde 3-phosphate dehydrogenase archaeal (EC 1.2.1.59) OR NADPH-dependent glyceraldehyde-3-phosphate dehydrogenase (EC 1.2.1.13)
H2O + Glyceraldehyde3-phosphate + Oxidizedferredoxin <=> 3 H+ + 3-Phosphoglycerate + Reducedferredoxin (rxn07191; conditional)
  requires: Glyceraldehyde-3-phosphate: ferredoxin oxidoreductase (EC 1.2.7.6)
ATP + beta-D-Fructose 6-phosphate => ADP + H+ + beta-D-Fructose 1,6-bisphosphate (rxn15493; conditional)
  requires: 6-phosphofructokinase (EC 2.7.1.11)
H2O + beta-D-Fructose 1,6-bisphosphate <=> Phosphate + beta-D-Fructose 6-phosphate (rxn15494; conditional)
  requires: Fructose-1,6-bisphosphatase, type I (EC 3.1.3.11)
ADP + beta-D-Fructose 6-phosphate => AMP + H+ + beta-D-Fructose 1,6-bisphosphate (rxn15952; conditional)
ADP + beta-D-Glucose => AMP + H+ + beta-D-Glucose 6-phosphate (rxn15954; conditional)
beta-D-Glucose 6-phosphate <=> beta-D-Fructose 6-phosphate (rxn20522; gapfilling)
alpha-D-Glucose <=> beta-D-Glucose (rxn27702; gapfilling)